Biotransformation rule bt0061: N-aliphatic-hydroxy-s-Triazine -> hydroxy-s-Triazine (EAWAG-BBD)

Aerobic Likelihood: Likely
EAWAG-BBD Reaction(s):
- N-Cyclopropylammelide (Oc1nc(O)nc(NC2CC2)n1) + H2O => Cyanuric acid (Oc1nc(O)nc(O)n1) + Cyclopropylamine (NC1CC1); catalysed by N-cyclopropylammelide alkylamino hydrolase (EC 3.5.4.-); reference: Cook AM, Grossenbacher H, Hutter R. Biochem J (1984) 222(2): 315-20.
- 2,4-Dihydroxy-6-(N'-ethyl)amino-1,3,5-triazine (CCNc1nc(O)nc(O)n1) + H2O => Cyanuric acid (Oc1nc(O)nc(O)n1) + Ethyl amine (CCN); catalysed by 2,4-dihydroxy-6-(N'-ethyl)amino-1,3,5-triazine ethylaminohydrolase (EC 3.5.99.-); reference: Cook, A. M., & Hutter, R. (1984). Journal of Agricultural and Food Chemistry, 32, 581-585.
- Hydroxyatrazine (CCNc1nc(O)nc(NC(C)C)n1) + H2O => N-Isopropylammelide (CC(C)Nc1nc(O)nc(O)n1) + Ethyl amine (CCN); catalysed by hydroxydechloroatrazine ethylaminohydrolase (EC 3.5.99.3); reference: Boundy-Mills KL, de Souza ML, Mandelbaum RT, Wackett LP, Sadowsky MJ. Appl Environ Microbiol (1997) 63(3): 916-23.
- N-Isopropylammelide (CC(C)Nc1nc(O)nc(O)n1) + H2O => Cyanuric acid (Oc1nc(O)nc(O)n1) + CH3C(NH2)HCH3; catalysed by N-isopropylammelide isopropylaminohydrolase (EC 3.5.99.4); reference: Sadowsky MJ, Tong Z, de Souza M, Wackett LP. J Bacteriol (1998) 180(1): 152-8.
Enzymes whose known reactions match this rule in silico (enviLink):  (EC 3.5.4.-); N-isopropylammelide isopropylaminohydrolase (EC 3.5.4.42); hydroxydechloroatrazine ethylaminohydrolase (EC 3.5.4.43); 2,4-dihydroxy-6-(N`-ethyl)amino-1,3,5-triazine ethylaminohydrolase (EC 3.5.99.-).